Magnesium Sulfate
Mus musculus, Comparative Toxicogenomics Database, MeSH D008278

Interactions in context:
- TRPM5 protein affects the susceptibility to Magnesium Sulfate (PMID 19244541)

Effects on cell and tissue processes:
- Magnesium Sulfate results in increased apoptotic process, in Brain (PMID 19204407)
